SynGO synapse annotation of Susd4
GO-CAM causal activity model. Organism: Mus musculus.
Rationale: Figure1: "To identify the subcellular localization of the SUSD4 protein and because of the lack of suitable antibodies for immunolabeling, viral particles enabling CRE-dependent coexpression of HA-tagged SUSD4 and GFP in neurons were injected in the cerebellum of adult mice expressing the CRE recombinase specifically in cerebellar PCs. Immunofluorescent labeling against the HA tag demonstrated the localization of HA-SUSD4 in dendrites and in some of the numerous dendritic spines present on the surface of distal dendrites (Figure 1C). These spines are the postsynaptic compartments of PF synapses in PCs. Immunofluorescence analysis of transduced cultured PCs showed that HA-tagged SUSD4 could be immunolabeled in non-permeabilizing conditions and located at the surface of dendrites and spines (Figure 1D). Double labeling with the postsynaptic marker GluD2 (GRID2) further showed partial colocalization at the surface of some, but not all, spines." Figure 4, supplement 2: immunofluorescence labeling of GFP-SUSD4 and endogenous GluA2 (GRIA2) showed partial co-localization at postsynapses of 13DIV mouse hippocampal neurons. Based on the known transmembrane topology of this protein, "integral component of ... membrane" term was selected.. Experimental description: Results, Figure 1 description makes explicit that labeling is in mouse; "To identify the subcellular localization of the SUSD4 protein and because of the lack of suitable antibodies for immunolabeling, viral particles enabling CRE-dependent coexpression of HA-tagged SUSD4 and GFP in neurons were injected in the cerebellum of adult mice expressing the CRE recombinase specifically in cerebellar PCs." overexpressed SUSD4 is mouse species as well: "Full-length Susd4 mouse gene was cloned into the mammalian expression vector pEGFP-N1 (Addgene, MA, Cat#6085-1) to express a SUSD4-GFP fusion construct under the control of the CMV promoter (pSUSD4-GFP)."
Gene products: Susd4

Annotated activities:
1. activity of Susd4 [PMID 33661101]
   occurs in: postsynaptic membrane (part of parallel fiber to Purkinje cell synapse) [PMID 33661101]